Curated chemical-gene interactions, Comparative Toxicogenomics Database (part 2 of 2)
Organism: Homo sapiens

- [[4-Quinolones analog co-treated with the compound] results in increased ATP metabolic process] which results in decreased abundance of Adenosine Triphosphate, in Mammary Glands, Human, Cell Line, Tumor (PMID 31022492)
- 3-methyladenine promotes the reaction [the compound results in increased autophagy], in Pancreas, Cell Line, Tumor (PMID 20593179)
- 3-methyladenine promotes the reaction [the compound results in increased autophagy], in Mammary Glands, Human, Cell Line, Tumor (PMID 20593179)
- the compound results in increased autophagy, in Pancreas, Cell Line, Tumor (PMID 20593179)
- the compound results in increased autophagy, in Mammary Glands, Human, Cell Line, Tumor (PMID 20593179)
- the compound results in increased autophagy, in Melanocytes, Cell Line, Tumor (PMID 20593179)
- the compound results in increased autophagy, in HCT116 Cells (PMID 26079942)
- the compound results in increased autophagy, in Ovary, Cell Line, Tumor (PMID 26079942)
- [the compound results in increased cellular response to unfolded protein] which results in increased autophagy, in Pancreas, Cell Line, Tumor (PMID 20593179)
- [the compound results in increased cellular response to unfolded protein] which results in increased autophagy, in Mammary Glands, Human, Cell Line, Tumor (PMID 20593179)
- [the compound results in increased cellular response to unfolded protein] which results in increased autophagy, in Melanocytes, Cell Line, Tumor (PMID 20593179)
- Oxygen deficiency inhibits the reaction [the compound results in increased autophagy], in Pancreas, Cell Line, Tumor (PMID 20593179)
- Oxygen deficiency inhibits the reaction [the compound results in increased autophagy], in Mammary Glands, Human, Cell Line, Tumor (PMID 20593179)
- Sirolimus inhibits the reaction [the compound results in increased autophagy], in Pancreas, Cell Line, Tumor (PMID 20593179)
- Sirolimus inhibits the reaction [the compound results in increased autophagy], in Mammary Glands, Human, Cell Line, Tumor (PMID 20593179)
- CAPN10 protein affects the reaction [[the compound results in increased abundance of Glucose] which results in decreased calcium-dependent cysteine-type endopeptidase activity], in Jurkat Cells (PMID 31398423)
- [the compound results in increased abundance of Glucose] which results in decreased calcium-dependent cysteine-type endopeptidase activity, in Jurkat Cells (PMID 31398423)
- the compound results in increased cell chemotaxis, in Granulocytes (PMID 6487808)
- Magnesium affects the reaction [the compound results in increased cell chemotaxis], in Granulocytes (PMID 6487808)
- the compound analog results in decreased cell migration, in Bone and Bones, Cell Line, Tumor (PMID 27931795)
- the compound inhibits the reaction [Potassium Dichromate results in increased cell migration], in A549 Cells (PMID 36473502)
- the compound results in decreased cell migration, in A549 Cells (PMID 36473502)
- [the compound co-treated with Oligomycins] promotes the reaction [Tamoxifen results in decreased cell population proliferation], in Mammary Glands, Human, Cell Line, Tumor (PMID 20225760)
- the compound inhibits the reaction [4,6-dimorpholino-N-(4-nitrophenyl)-1,3,5-triazin-2-amine promotes the reaction [sodium arsenite results in increased cell population proliferation]], in Ureter, Epithelial Cells, Cell Line, Transformed (PMID 38977090)
- the compound inhibits the reaction [roxadustat promotes the reaction [sodium arsenite results in increased cell population proliferation]], in Ureter, Epithelial Cells, Cell Line, Transformed (PMID 38977090)
- the compound inhibits the reaction [sodium arsenite results in increased cell population proliferation], in Liver, Epithelial Cells, Cell Line (PMID 27287256)
- the compound inhibits the reaction [sodium arsenite results in increased cell population proliferation], in Ureter, Epithelial Cells, Cell Line, Transformed (PMID 38977090)
- the compound promotes the reaction [tetrathiomolybdate results in decreased cell population proliferation], in Ovary, Cell Line, Tumor (PMID 24218578)
- the compound results in decreased cell population proliferation, in Ovary, Cell Line, Tumor (PMID 20138251)
- the compound affects the reaction [TXNIP protein affects the reaction [Glycation End Products, Advanced results in decreased cellular metabolic process]], in Nucleus Pulposus, Cells, Cultured (PMID 37632267)
- the compound inhibits the reaction [arsenite results in increased cellular metabolic process], in Mammary Glands, Human, Epithelial Cells, Cell Line, Transformed (PMID 38485781)
- the compound inhibits the reaction [G3BP1 protein results in increased cellular metabolic process], in Tongue, Epithelial Cells, Cell Line, Tumor (PMID 35945655)
- the compound inhibits the reaction [ginsenoside Re inhibits the reaction [Glucose results in decreased cellular metabolic process]], in Trophoblasts, Cell Line, Transformed (PMID 39798073)
- the compound inhibits the reaction [sodium arsenite results in increased cellular metabolic process], in Ureter, Epithelial Cells, Cell Line, Transformed (PMID 38977090)
- the compound promotes the reaction [Silybin results in decreased cellular metabolic process], in Hep G2 Cells (PMID 34053323)
- the compound promotes the reaction [Silybin results in decreased cellular metabolic process], in Hepatocytes, Cell Line, Tumor (PMID 34053323)
- the compound results in decreased cellular metabolic process, in A549 Cells (PMID 35122754)
- the compound results in decreased cellular metabolic process, in Esophagus, Cell Line, Tumor (PMID 35530161)
- [the compound results in increased susceptibility to Antimycin A] which results in decreased cellular metabolic process, in Hep G2 Cells (PMID 34642769)
- [the compound results in increased susceptibility to deguelin] which results in decreased cellular metabolic process, in Hep G2 Cells (PMID 34642769)
- [the compound results in increased susceptibility to Rotenone] which results in decreased cellular metabolic process, in Hep G2 Cells (PMID 34642769)
- the compound results in increased cellular response to unfolded protein, in Pancreas, Cell Line, Tumor (PMID 20593179)
- the compound results in increased cellular response to unfolded protein, in Mammary Glands, Human, Cell Line, Tumor (PMID 20593179)
- the compound results in increased cellular response to unfolded protein, in Melanocytes, Cell Line, Tumor (PMID 20593179)
- the compound inhibits the reaction [sodium arsenite results in increased G1/S transition of mitotic cell cycle], in Liver, Epithelial Cells, Cell Line (PMID 27287256)
- Arsenic Trioxide inhibits the reaction [[the compound affects glucose import] which results in decreased uptake of 2-(N-(7-nitrobenz-2-oxa-1,3-diazol-4-yl)amino)-2-deoxyglucose], in Hepatocytes, Cell Line (PMID 35714947)
- [bisphenol A diglycidyl ether affects glucose import] which results in increased import of the compound, in HCT116 Cells (PMID 36875279)
- [[cis-9, trans-11-conjugated linoleic acid co-treated with trans-10,cis-12-conjugated linoleic acid] affects glucose import] which results in decreased import of the compound, in HCT116 Cells (PMID 36875279)
- [[cis-9, trans-11-conjugated linoleic acid co-treated with trans-10,cis-12-conjugated linoleic acid co-treated with bisphenol A diglycidyl ether] affects glucose import] which results in decreased import of the compound, in HCT116 Cells (PMID 36875279)
- [cis-9, trans-11-conjugated linoleic acid co-treated with trans-10,cis-12-conjugated linoleic acid] inhibits the reaction [[bisphenol A diglycidyl ether affects glucose import] which results in increased import of the compound], in HCT116 Cells (PMID 36875279)
- the compound affects glucose import, in Prostate, Cell Line, Tumor (PMID 32619556)
- the compound affects glucose import, in Hepatocytes, Cell Line (PMID 35714947)
- [the compound affects glucose import] which results in decreased import of Glucose, in Prostate, Cell Line, Tumor (PMID 32619556)
- [the compound affects glucose import] which results in decreased uptake of 2-(N-(7-nitrobenz-2-oxa-1,3-diazol-4-yl)amino)-2-deoxyglucose, in Hepatocytes, Cell Line (PMID 35714947)
- the compound inhibits the reaction [[Arsenic Trioxide affects glucose import] which results in increased uptake of 2-(N-(7-nitrobenz-2-oxa-1,3-diazol-4-yl)amino)-2-deoxyglucose], in Hepatocytes, Cell Line (PMID 35714947)
- the compound inhibits the reaction [CALML3-AS1 results in increased glucose import], in Lung, Cell Line, Tumor (PMID 39617259)
- [the compound inhibits the reaction [CALML3-AS1 results in increased glucose import]] which results in decreased uptake of Glucose, in Lung, Cell Line, Tumor (PMID 39617259)
- the compound inhibits the reaction [[G3BP1 protein affects glucose import] which results in increased uptake of Glucose], in Tongue, Epithelial Cells, Cell Line, Tumor (PMID 35945655)
- the compound results in decreased glucose import, in Lung, Cell Line, Tumor (PMID 39617259)
- [the compound results in decreased glucose import] which affects the uptake of Glucose, in Lung, Cell Line, Tumor (PMID 39617259)
- [Plant Extracts affects glucose import] which results in increased import of the compound, in Hep G2 Cells (PMID 31877369)
- the compound affects glutathione metabolic process, in HL-60 Cells (PMID 24307199)
- [the compound affects glutathione metabolic process] which results in decreased abundance of Glutathione, in HL-60 Cells (PMID 24307199)
- the compound inhibits the reaction [ginsenoside Re inhibits the reaction [[Glucose affects glutathione metabolic process] which results in decreased abundance of Glutathione]], in Trophoblasts, Cell Line, Transformed (PMID 39798073)
- the compound affects the reaction [SND1 protein results in increased glycolytic process], in Hep G2 Cells (PMID 37927237)
- the compound affects the reaction [TXNIP protein affects the reaction [[Glycation End Products, Advanced results in decreased glycolytic process] which results in decreased abundance of Adenosine Triphosphate]], in Nucleus Pulposus, Cells, Cultured (PMID 37632267)
- the compound inhibits the reaction [CALML3-AS1 results in increased glycolytic process], in Lung, Cell Line, Tumor (PMID 39617259)
- the compound results in decreased glycolytic process, in Lung, Cell Line, Tumor (PMID 39617259)
- the compound inhibits the reaction [G3BP1 protein results in increased hexokinase activity], in Tongue, Epithelial Cells, Cell Line, Tumor (PMID 35945655)
- the compound inhibits the reaction [Diatrizoate results in increased histamine secretion mediated by immunoglobulin], in Basophils, Cells, Cultured (PMID 9534695)
- the compound inhibits the reaction [Diatrizoate results in increased histamine secretion mediated by immunoglobulin], in Lung, Mast Cells, Cells, Cultured (PMID 9534695)
- the compound inhibits the reaction [Diatrizoate results in increased histamine secretion mediated by immunoglobulin], in Skin, Mast Cells, Cells, Cultured (PMID 9534695)
- the compound inhibits the reaction [sodium arsenite results in increased lactate biosynthetic process], in Bronchi, Epithelial Cells, Cell Line (PMID 31170415)
- the compound inhibits the reaction [G3BP1 protein results in increased lactate dehydrogenase activity], in Tongue, Epithelial Cells, Cell Line, Tumor (PMID 35945655)
- the compound inhibits the reaction [ginsenoside Re inhibits the reaction [Glucose results in increased lactate dehydrogenase activity]], in Trophoblasts, Cell Line, Transformed, Extracellular Fluid (PMID 39798073)
- the compound inhibits the reaction [[CALML3-AS1 results in increased lactate metabolic process] which results in increased abundance of Lactic Acid], in Lung, Cell Line, Tumor (PMID 39617259)
- the compound inhibits the reaction [[G3BP1 protein affects lactate metabolic process] which results in increased abundance of Lactic Acid], in Tongue, Epithelial Cells, Cell Line, Tumor (PMID 35945655)
- the compound results in decreased lactate metabolic process, in Lung, Cell Line, Tumor (PMID 39617259)
- [the compound results in decreased lactate metabolic process] which results in decreased abundance of Lactic Acid, in Lung, Cell Line, Tumor (PMID 39617259)
- the compound inhibits the reaction [ginsenoside Re inhibits the reaction [[Glucose results in increased lipid oxidation] which results in increased abundance of Malondialdehyde]], in Trophoblasts, Cell Line, Transformed (PMID 39798073)
- [the compound results in increased abundance of Glucose] which affects maintenance of protein location in plasma membrane, in Lymphocytes, Cells, Cultured, Cell Membrane (PMID 31398423)
- [[the compound results in increased abundance of Glucose] which affects maintenance of protein location in plasma membrane] which results in increased import of SLC2A1 protein, in Lymphocytes, Cells, Cultured, Cell Membrane (PMID 31398423)
- [sodium arsenite results in increased abundance of Arsenic] inhibits the reaction [[[the compound results in increased abundance of Glucose] which affects maintenance of protein location in plasma membrane] which results in increased import of SLC2A1 protein], in Lymphocytes, Cells, Cultured, Cell Membrane (PMID 31398423)
- the compound results in increased MAP kinase kinase activity, in Cell Line, Tumor (PMID 23041229)
- the compound inhibits the reaction [[Cadmium Chloride results in increased abundance of Cadmium] which results in increased mitochondrial depolarization], in A549 Cells, Mitochondria (PMID 34481905)
- [oligomycin A co-treated with the compound] results in increased negative regulation of ATP biosynthetic process, in HeLa Cells (PMID 28942281)
- Arsenic Trioxide inhibits the reaction [the compound results in increased negative regulation of cAMP-dependent protein kinase activity], in Cell Line, Tumor (PMID 23041229)
- the compound results in increased negative regulation of cAMP-dependent protein kinase activity, in Cell Line, Tumor (PMID 23041229)
- IGF1R protein promotes the reaction [the compound results in increased negative regulation of cAMP-dependent protein kinase activity], in Cell Line, Tumor (PMID 23041229)
- PQ 401 inhibits the reaction [the compound results in increased negative regulation of cAMP-dependent protein kinase activity], in Cell Line, Tumor (PMID 23041229)
- the compound results in increased negative regulation of cell growth, in Cell Line, Tumor (PMID 23041229)
- [4-Quinolones analog co-treated with the compound] results in increased negative regulation of cell population proliferation, in Mammary Glands, Human, Cell Line, Tumor (PMID 31022492)
- 2-(4-morpholinyl)-8-phenyl-4H-1-benzopyran-4-one promotes the reaction [the compound results in increased positive regulation of apoptotic process], in Cell Line, Tumor (PMID 23041229)
- Arsenic Trioxide promotes the reaction [the compound results in increased positive regulation of apoptotic process], in Cell Line, Tumor (PMID 23041229)
- benzyloxycarbonyl-valyl-alanyl-aspartyl-fluoromethane inhibits the reaction [the compound results in increased positive regulation of apoptotic process], in HL-60 Cells (PMID 24307199)
- Buthionine Sulfoximine promotes the reaction [the compound results in increased positive regulation of apoptotic process], in HL-60 Cells (PMID 24307199)
- [Cisplatin co-treated with the compound] results in increased positive regulation of apoptotic process, in Cell Line, Tumor (PMID 23041229)
- [Curcumin co-treated with the compound] results in increased positive regulation of apoptotic process, in Cell Line, Tumor (PMID 23041229)
- the compound results in increased positive regulation of apoptotic process, in Lymphocytes (PMID 23041229)
- the compound results in increased positive regulation of apoptotic process, in Cells, Cultured (PMID 23041229)
- the compound results in increased positive regulation of apoptotic process, in Cell Line, Tumor (PMID 23041229)
- the compound results in increased positive regulation of apoptotic process, in HL-60 Cells (PMID 24307199)
- [TNF protein co-treated with the compound] results in increased positive regulation of apoptotic process, in Cell Line, Tumor (PMID 23041229)
- triciribine promotes the reaction [the compound results in increased positive regulation of apoptotic process], in Cell Line, Tumor (PMID 23041229)
- U 0126 promotes the reaction [the compound results in increased positive regulation of apoptotic process], in Cell Line, Tumor (PMID 23041229)
- the compound results in decreased positive regulation of ATP biosynthetic process, in HL-60 Cells (PMID 24307199)
- the compound promotes the reaction [Fenretinide results in increased positive regulation of cell death], in Retina, Cell Line, Tumor (PMID 25246272)
- the compound results in increased positive regulation of cell death, in Retina, Cell Line, Tumor (PMID 25246272)
- the compound inhibits the reaction [CTSLP8 protein results in increased positive regulation of cell population proliferation], in Ovary, Cell Line, Tumor (PMID 34510316)
- Arsenic Trioxide inhibits the reaction [the compound results in increased positive regulation of ERK1 and ERK2 cascade], in Cell Line, Tumor (PMID 23041229)
- the compound results in increased positive regulation of ERK1 and ERK2 cascade, in Cell Line, Tumor (PMID 23041229)
- IGF1R protein promotes the reaction [the compound results in increased positive regulation of ERK1 and ERK2 cascade], in Cell Line, Tumor (PMID 23041229)
- PQ 401 inhibits the reaction [the compound results in increased positive regulation of ERK1 and ERK2 cascade], in Cell Line, Tumor (PMID 23041229)
- [chrysin results in decreased positive regulation of glucose import] which results in decreased uptake of the compound, in MCF-7 Cells (PMID 25719685)
- [[Cytochalasin B co-treated with Phlorhizin] results in decreased positive regulation of glucose import] which results in decreased uptake of the compound, in MCF-7 Cells (PMID 25719685)
- [Cytochalasin B results in decreased positive regulation of glucose import] which results in decreased uptake of the compound, in Mammary Glands, Human, Cell Line, Tumor (PMID 23664836)
- [epigallocatechin gallate results in decreased positive regulation of glucose import] which results in decreased uptake of the compound, in Mammary Glands, Human, Cell Line, Tumor (PMID 23664836)
- [Genistein results in decreased positive regulation of glucose import] which results in decreased uptake of the compound, in MCF-7 Cells (PMID 25719685)
- [INS protein results in increased positive regulation of glucose import] which results in increased uptake of the compound, in Mammary Glands, Human, Cell Line, Tumor (PMID 23664836)
- [kaempferol results in decreased positive regulation of glucose import] which results in decreased uptake of the compound, in MCF-7 Cells (PMID 25719685)
- [myricetin results in decreased positive regulation of glucose import] which results in decreased uptake of the compound, in MCF-7 Cells (PMID 25719685)
- [Quercetin results in decreased positive regulation of glucose import] which results in decreased uptake of the compound, in Mammary Glands, Human, Cell Line, Tumor (PMID 23664836)
- [Resveratrol results in decreased positive regulation of glucose import] which results in decreased uptake of the compound, in MCF-7 Cells (PMID 25719685)
- [xanthohumol results in decreased positive regulation of glucose import] which results in decreased uptake of the compound, in MCF-7 Cells (PMID 25719685)
- the compound inhibits the reaction [CTSLP8 protein results in increased positive regulation of glycolytic process], in Ovary, Cell Line, Tumor (PMID 34510316)
- [Arsenic Trioxide co-treated with the compound] results in increased positive regulation of mitochondrial membrane permeability involved in apoptotic process, in Cell Line, Tumor (PMID 23041229)
- the compound results in increased positive regulation of mitochondrial membrane permeability involved in apoptotic process, in Cell Line, Tumor (PMID 23041229)
- Arsenic Trioxide inhibits the reaction [the compound results in increased positive regulation of protein kinase B signaling], in Cell Line, Tumor (PMID 23041229)
- the compound results in increased positive regulation of protein kinase B signaling, in Cell Line, Tumor (PMID 23041229)
- IGF1R protein promotes the reaction [the compound results in increased positive regulation of protein kinase B signaling], in Cell Line, Tumor (PMID 23041229)
- PQ 401 inhibits the reaction [the compound results in increased positive regulation of protein kinase B signaling], in Cell Line, Tumor (PMID 23041229)
- the compound inhibits the reaction [Glucose results in increased positive regulation of reactive oxygen species biosynthetic process], in HEK293 Cells (PMID 12531891)
- the compound inhibits the reaction [G3BP1 protein results in increased pyruvate kinase activity], in Tongue, Epithelial Cells, Cell Line, Tumor (PMID 35945655)
- the compound affects reactive oxygen species metabolic process, in Prostate, Cell Line, Tumor (PMID 32619556)
- [the compound affects reactive oxygen species metabolic process] which results in decreased abundance of Reactive Oxygen Species, in Prostate, Cell Line, Tumor (PMID 32619556)
- [the compound co-treated with Rotenone] promotes the reaction [[Adenosine Triphosphate deficiency affects regulation of voltage-gated chloride channel activity] which results in decreased export of Chlorides], in HEK293 Cells (PMID 33512997)
- [the compound co-treated with Rotenone] promotes the reaction [[Adenosine Triphosphate deficiency affects regulation of voltage-gated chloride channel activity] which results in decreased voltage-gated channel activity], in HEK293 Cells (PMID 33512997)
- [the compound co-treated with Rotenone] promotes the reaction [Adenosine Triphosphate deficiency inhibits the reaction [[azaspiracid affects regulation of voltage-gated chloride channel activity] which results in increased export of Chlorides]], in HEK293 Cells (PMID 33512997)
- [the compound co-treated with Rotenone] promotes the reaction [Adenosine Triphosphate deficiency inhibits the reaction [[azaspiracid affects regulation of voltage-gated chloride channel activity] which results in increased voltage-gated channel activity]], in HEK293 Cells (PMID 33512997)
- the compound inhibits the reaction [ginsenoside Re inhibits the reaction [Glucose results in decreased superoxide dismutase activity]], in Trophoblasts, Cell Line, Transformed (PMID 39798073)
- the compound inhibits the reaction [4,6-dimorpholino-N-(4-nitrophenyl)-1,3,5-triazin-2-amine promotes the reaction [sodium arsenite results in increased wound healing, spreading of cells]], in Ureter, Epithelial Cells, Cell Line, Transformed (PMID 38977090)
- the compound inhibits the reaction [arsenite results in increased wound healing, spreading of cells], in Mammary Glands, Human, Epithelial Cells, Cell Line, Transformed (PMID 38485781)
- the compound inhibits the reaction [[Cadmium Chloride results in increased abundance of Cadmium] which results in increased wound healing, spreading of cells], in A549 Cells (PMID 34481905)
- the compound inhibits the reaction [HMGA2 protein results in increased wound healing, spreading of cells], in A549 Cells (PMID 34481905)
- the compound inhibits the reaction [roxadustat promotes the reaction [sodium arsenite results in increased wound healing, spreading of cells]], in Ureter, Epithelial Cells, Cell Line, Transformed (PMID 38977090)
- the compound inhibits the reaction [sodium arsenite results in increased wound healing, spreading of cells], in Ureter, Epithelial Cells, Cell Line, Transformed (PMID 38977090)

Compound: Deoxyglucose (MeSH D003847)
